Gly-Cys (cpd15603) in ModelSEED biochemistry

formula C5H10N2O3S, charge 0, mass 178.0

Formed in:
- ATP + Glycine + L-Cysteine <=> ADP + Phosphate + H+ + Gly-Cys (rxn09938)
- H2O [inside] + ATP [inside] + Gly-Cys [outside] => ADP [inside] + Phosphate [inside] + H+ [inside] + Gly-Cys [inside] (rxn12848, EC 3.A.1.5.-)
Consumed in:
- H2O + Gly-Cys <=> Glycine + L-Cysteine (rxn12844, EC 3.4.11.2)